MNXR176061: D-limonene 7-hydroxylase

Reaction: NADH + (4R)-limonene + H(+) + O2 = perillyl alcohol + NAD(+) + H2O
Mass and charge balanced.
Compounds:
- NADH (MNXM10; chebi:57945), C21H27N7O14P2, charge -2, SMILES NC(=O)C1=CN([C@@H]2O[C@H](COP(=O)([O-])OP(=O)([O-])OC[C@H]3O[C@@H](N4C=NC5=C4N=CN=C5N)[C@H](O)[C@@H]3O)[C@@H](O)[C@H]2O)C=CC1
- (4R)-limonene (MNXM1372147; chebi:15382), C10H16, charge 0, SMILES C=C(C)[C@H]1CC=C(C)CC1
- H(+) (MNXM1; mnx:PROTON), H, charge 1, SMILES [H+]
- O2 (MNXM735438; chebi:15379), O2, charge 0, SMILES O=O
- perillyl alcohol (MNXM731538; chebi:15420), C10H16O, charge 0, SMILES C=C(C)C1CC=C(CO)CC1
- NAD(+) (MNXM8; chebi:57540), C21H26N7O14P2, charge -1, SMILES NC(=O)C1=CC=C[N+]([C@@H]2O[C@H](COP(=O)([O-])OP(=O)([O-])OC[C@H]3O[C@@H](N4C=NC5=C4N=CN=C5N)[C@H](O)[C@@H]3O)[C@@H](O)[C@H]2O)=C1
- H2O (WATER; mnx:WATER), H2O, charge 0, SMILES [H]O[H]
EC numbers: 1.14.13.-

The same reaction in each source database:
- ModelSEED rxn21872 (D-limonene 7-hydroxylase; RXN-11493.c): NADH + O2 + H+ + (+)-Limonene = H2O + NAD + Perillyl-Alcohols
